T-cell activation, immune suppression, and therapeutic strategies in the TME
Nanovaccines empowering CD8+ T cells: a precision strategy to enhance cancer immunotherapy. Yunfan Lin, et al. Theranostics. 2025;15(7). PMC11898294, F1

Mechanisms of T-cell activation, immune suppression, and therapeutic strategies in the TME. (A) Hematopoietic stem cells from bone marrow differentiate into T cells in the thymus, with mature CD8+ T cells migrating to the immunosuppressive TME. (B) In colorectal cancer liver metastases, Tregs and HMOX1+ myeloid cells secrete IL-10, promoting PD-L1 expression on monocytes and T-cell exhaustion, while glucose availability affects tumor growth. (C) T-cell activation occurs when antigen-presenting cells present tumor-associated antigens via MHC-I with co-stimulatory signals, leading to effector T-cell differentiation and cancer cell death through perforin/granzyme B release or Fas/FasL pathways. (D) Therapeutic strategies include checkpoint inhibitors to enhance CD8+ T-cell activation and prevent exhaustion, and cancer vaccines with protein subunits and modified tumor cells to modulate the TME and improve recognition of homocitrullinated peptides by effector T cells, collectively enhancing anti-tumor immune responses

Candidate Homo sapiens genes, from OCR of the figure and alias matching: CD80, CD28, CD70, CD27, APCS, HMOX1, FAS
